Text mining of the figure suggests these Homo sapiens genes: IGF1, NFYA, SP1, GRB2, FOS, ZMIZ1, MYC, MAX, FHL2, EZH2, SUZ12, PDK1, MTOR, PIKFYVE, PI3, OSR1, TXNIP, RACK1
Text mining of the figure suggests these Mus musculus genes: Gh, ras, Nfya, Sp1, Grb2, Fos, Zmiz1, Myc, Max, Fhl2, Ezh2, Suz12, Pdk1, Mtor, ci, Pikfyve, pk, Jak3, Osr1, Txnip, Rack1

Caption: Bioinformatics- and knowledge-based pathway reconstruction after Cr supplementation. This is a representation of pathways interactions based on the results of our enrichment analysis of differentially expressed genes after increasing cellular Cr concentration and the available experimental evidence. This functional network follows the ‘bio-logic’ (integration of bottom-up and top-down directions) of the genotype–outcome interaction. MAPK activation can occur via osmosensing pathways that activate Ras/Raf (e.g., S1P/SPHK1) and mechanosensing pathways that involve mechanical and energy optimization of the cytoskeleton (e.g., Four-and-a-Half Lim 2 is an important mechanosensor that triggers hypertrophy in response to strain and also docks key metabolic enzymes involved in the energy transduction process, such as M-CK, adenylate kinase, and phosphofructokinase). Several subunits of the protein complexes and the architecture of the cytoskeleton are not depicted for readability. We cautiously suggest two dose–response functional pathways for the regulation of the Cr uptake: a kinase-driven mechanism as a result of the initial Cr-enriched environment, which is more related to the anterograde trafficking via endolysosome-specific phosphoinositide compounds (1); and a ubiquitin-driven mechanism that controls the excessive Cr uptake, which is more related to the retrograde trafficking via clathrin-dependent and clathrin-independent processes (2). Interlinking protein filaments of the cytoskeleton are represented with lighter-colored lines in the background. See the sections of the manuscript for rationale, citations, and more abbreviations. Dashed arrows represent multiple steps. AMPK: AMP-activated protein kinase; CK: creatine kinase; GASP-1: growth and differentiation factor (GDF)-associated serum protein-1; GDP: guanosine diphosphate; GH: growth hormone; GLUT: glucose transporter; GRB2: growth factor receptor-bound protein 2; GTP: guanosine triphosphate; IGF-1: insulin-like growth factor-1; LST8: target of rapamycin complex subunit LST8; MRFs: myogenic regulatory factors; Nedd4-2: E3 ubiquitin–protein ligase NEDD4-like; OSR1: oxidative-stress-responsive kinase 1; PDK1: phosphoinositide-dependent kinase-1; PFK: phosphofructokinase; PI(3,5)P2: phosphatidylinositol 3,5-bisphosphate; PIKfyve: 1-phosphatidylinositol 3-phosphate 5-kinase; PI3K: phosphoinositide 3-kinase; PIP3: phosphatidylinositol (3,4,5)-trisphosphate; PK: pyruvate kinase; SGK: serum- and glucocorticoid-regulated kinase; SPAK: SPS1-related proline–alanine-rich kinase; RACK1: receptor for activated C kinase 1; RTK: receptor tyrosine kinases; TFs: transcription factors. Source: created by the authors (D.A.B.) with BioRender—https://biorender.com/ (accessed on 10 May 2021).
Paper: A Convergent Functional Genomics Analysis to Identify Biological Regulators Mediating Effects of Creatine Supplementation. Diego A. Bonilla, et al. Nutrients. 2021 Aug;13(8):2521. PMC8397972, F4
Pathway figure: Convergent Functional Genomics Analysis to Identify Biological Regulators Mediating Effects of Creatine Supplementation
